SIC1 (SGD:S000004069)
GO-CAM causal activity model. Organism: Saccharomyces cerevisiae S288C.

Annotated activities:
- SIC1 has cyclin-dependent protein serine/threonine kinase inhibitor activity [direct assay: PMID 7954792]
- SIC1 has cyclin-dependent protein serine/threonine kinase inhibitor activity; input CDC28 [direct assay: PMID 8421781]
- SIC1 acts in negative regulation of macroautophagy [mutant phenotype: PMID 20417603]
- SIC1 acts in G1/S transition of mitotic cell cycle [genetic interaction: PMID 7954792]
Other statements:
- SIC1 (located in cytoplasm) [direct assay: PMID 11792824]
- SIC1 (located in nucleus) [direct assay: PMID 16294029]